Relations of Homo sapiens ATF6B in Comparative Toxicogenomics Database, through Pathway Commons

ATF6B is affected by Arsenic Trioxide [PMID 25258189]; BAPTA [PMID 28181380]; L-BMAA [PMID 29098664]; L-serine [PMID 29098664]; Lactic Acid [PMID 30851411]; Nonidet P-40 [PMID 26552463]; acrylamide [PMID 32763439]; amiodarone [PMID 19774075]; aristolochic acid A [PMID 33212167]; benzo[a]pyrene [PMID 27901495]; bisphenol A [PMID 31601247]; cadmium atom [PMID 35301059]; cisplatin [PMID 27392435]; dicrotophos [PMID 28302478]; fisetin [PMID 28181380]; folic acid [PMID 17320366]; hydroquinone O-beta-D-glucopyranoside [PMID 17103032]; kojic acid [PMID 16595896]; methotrexate [PMID 24449571]; ouabain [PMID 31436044]; ozone [PMID 27206323]; paracetamol [PMID 29067470]; quercetin [PMID 30152185]; valproic acid [PMID 29154799].